Ionomycin (part 14 of 18)
Oryctolagus cuniculus, Comparative Toxicogenomics Database, MeSH D015759

- [Tetradecanoylphorbol Acetate co-treated with Ionomycin] results in decreased expression of RILP mRNA (PMID 25613284)
- [Tetradecanoylphorbol Acetate co-treated with Ionomycin] affects the expression of RILPL1 mRNA (PMID 25613284)
- [Tetradecanoylphorbol Acetate co-treated with Ionomycin] results in decreased expression of RIN2 mRNA (PMID 25613284)
- [Tetradecanoylphorbol Acetate co-treated with Ionomycin] affects the expression of RIN3 mRNA (PMID 25613284)
- [Tetradecanoylphorbol Acetate co-treated with Ionomycin] results in decreased expression of RING1 mRNA (PMID 25613284)
- [Tetradecanoylphorbol Acetate co-treated with Ionomycin] results in decreased expression of RINL mRNA (PMID 25613284)
- [Tetradecanoylphorbol Acetate co-treated with Ionomycin] results in increased expression of RINT1 mRNA (PMID 25613284)
- [Tetradecanoylphorbol Acetate co-treated with Ionomycin] results in increased expression of RIOK1 mRNA (PMID 25613284)
- [Tetradecanoylphorbol Acetate co-treated with Ionomycin] results in increased expression of RIOK2 mRNA (PMID 25613284)
- [Tetradecanoylphorbol Acetate co-treated with Ionomycin] results in increased expression of RIOX2 mRNA (PMID 25613284)
- [Tetradecanoylphorbol Acetate co-treated with Ionomycin] results in increased expression of RIPK2 mRNA (PMID 25613284)
- [Tetradecanoylphorbol Acetate co-treated with Ionomycin] results in decreased expression of RIPOR1 mRNA (PMID 25613284)
- [Tetradecanoylphorbol Acetate co-treated with Ionomycin] results in decreased expression of RIPOR2 mRNA (PMID 25613284)
- [Tetradecanoylphorbol Acetate co-treated with Ionomycin] results in decreased expression of RIPPLY1 mRNA (PMID 25613284)
- [Tetradecanoylphorbol Acetate co-treated with Ionomycin] results in decreased expression of RLA-DMB mRNA (PMID 25613284)
- [Tetradecanoylphorbol Acetate co-treated with Ionomycin] results in decreased expression of RLA-DRB1 mRNA (PMID 25613284)
- [Tetradecanoylphorbol Acetate co-treated with Ionomycin] results in increased expression of RLN1 mRNA (PMID 25613284)
- [Tetradecanoylphorbol Acetate co-treated with Ionomycin] affects the expression of RMDN1 mRNA (PMID 25613284)
- [Tetradecanoylphorbol Acetate co-treated with Ionomycin] results in increased expression of RMDN3 mRNA (PMID 25613284)
- [Tetradecanoylphorbol Acetate co-treated with Ionomycin] results in increased expression of RMI2 mRNA (PMID 25613284)
- [Tetradecanoylphorbol Acetate co-treated with Ionomycin] results in decreased expression of RNASE6 mRNA (PMID 25613284)
- [Tetradecanoylphorbol Acetate co-treated with Ionomycin] results in increased expression of RNASEH2B mRNA (PMID 25613284)
- [Tetradecanoylphorbol Acetate co-treated with Ionomycin] affects the expression of RNASEK mRNA (PMID 25613284)
- [Tetradecanoylphorbol Acetate co-treated with Ionomycin] results in decreased expression of RND1 mRNA (PMID 25613284)
- [Tetradecanoylphorbol Acetate co-treated with Ionomycin] affects the expression of RND3 mRNA (PMID 25613284)
- [Tetradecanoylphorbol Acetate co-treated with Ionomycin] results in decreased expression of RNF10 mRNA (PMID 25613284)
- [Tetradecanoylphorbol Acetate co-treated with Ionomycin] results in decreased expression of RNF103 mRNA (PMID 25613284)
- [Tetradecanoylphorbol Acetate co-treated with Ionomycin] results in decreased expression of RNF121 mRNA (PMID 25613284)
- [Tetradecanoylphorbol Acetate co-treated with Ionomycin] results in increased expression of RNF122 mRNA (PMID 25613284)
- [Tetradecanoylphorbol Acetate co-treated with Ionomycin] results in decreased expression of RNF125 mRNA (PMID 25613284)
- [Tetradecanoylphorbol Acetate co-treated with Ionomycin] results in decreased expression of RNF128 mRNA (PMID 25613284)
- [Tetradecanoylphorbol Acetate co-treated with Ionomycin] results in decreased expression of RNF13 mRNA (PMID 25613284)
- [Tetradecanoylphorbol Acetate co-treated with Ionomycin] results in decreased expression of RNF130 mRNA (PMID 25613284)
- [Tetradecanoylphorbol Acetate co-treated with Ionomycin] results in decreased expression of RNF135 mRNA (PMID 25613284)
- [Tetradecanoylphorbol Acetate co-treated with Ionomycin] results in increased expression of RNF138 mRNA (PMID 25613284)
- [Tetradecanoylphorbol Acetate co-treated with Ionomycin] results in decreased expression of RNF144A mRNA (PMID 25613284)
- [Tetradecanoylphorbol Acetate co-treated with Ionomycin] results in decreased expression of RNF144B mRNA (PMID 25613284)
- [Tetradecanoylphorbol Acetate co-treated with Ionomycin] results in decreased expression of RNF145 mRNA (PMID 25613284)
- [Tetradecanoylphorbol Acetate co-treated with Ionomycin] affects the expression of RNF149 mRNA (PMID 25613284)
- [Tetradecanoylphorbol Acetate co-treated with Ionomycin] results in decreased expression of RNF167 mRNA (PMID 25613284)
- [Tetradecanoylphorbol Acetate co-treated with Ionomycin] results in increased expression of RNF168 mRNA (PMID 25613284)
- [Tetradecanoylphorbol Acetate co-treated with Ionomycin] results in increased expression of RNF19A mRNA (PMID 25613284)
- [Tetradecanoylphorbol Acetate co-treated with Ionomycin] affects the expression of RNF19B mRNA (PMID 25613284)
- [Tetradecanoylphorbol Acetate co-treated with Ionomycin] results in decreased expression of RNF212B mRNA (PMID 25613284)
- [Tetradecanoylphorbol Acetate co-treated with Ionomycin] results in decreased expression of RNF216 mRNA (PMID 25613284)
- [Tetradecanoylphorbol Acetate co-treated with Ionomycin] affects the expression of RNF217 mRNA (PMID 25613284)
- [Tetradecanoylphorbol Acetate co-treated with Ionomycin] results in decreased expression of RNF31 mRNA (PMID 25613284)
- [Tetradecanoylphorbol Acetate co-treated with Ionomycin] results in decreased expression of RNF39 mRNA (PMID 25613284)
- [Tetradecanoylphorbol Acetate co-treated with Ionomycin] results in decreased expression of RNF5 mRNA (PMID 25613284)
- [Tetradecanoylphorbol Acetate co-treated with Ionomycin] results in increased expression of RNF6 mRNA (PMID 25613284)
- [Tetradecanoylphorbol Acetate co-treated with Ionomycin] results in decreased expression of ROCK1 mRNA (PMID 25613284)
- [Tetradecanoylphorbol Acetate co-treated with Ionomycin] results in increased expression of ROCK2 mRNA (PMID 25613284)
- [Tetradecanoylphorbol Acetate co-treated with Ionomycin] results in decreased expression of ROGDI mRNA (PMID 25613284)
- [Tetradecanoylphorbol Acetate co-treated with Ionomycin] results in increased expression of ROMO1 mRNA (PMID 25613284)
- [Tetradecanoylphorbol Acetate co-treated with Ionomycin] results in decreased expression of RORA mRNA (PMID 25613284)
- [Tetradecanoylphorbol Acetate co-treated with Ionomycin] results in increased expression of RORB mRNA (PMID 25613284)
- [Tetradecanoylphorbol Acetate co-treated with Ionomycin] results in decreased expression of RP2 mRNA (PMID 25613284)
- [Tetradecanoylphorbol Acetate co-treated with Ionomycin] affects the expression of RPA1 mRNA (PMID 25613284)
- [Tetradecanoylphorbol Acetate co-treated with Ionomycin] results in increased expression of RPA3 mRNA (PMID 25613284)
- [Tetradecanoylphorbol Acetate co-treated with Ionomycin] results in increased expression of RPAIN mRNA (PMID 25613284)
- [Tetradecanoylphorbol Acetate co-treated with Ionomycin] results in increased expression of RPE mRNA (PMID 25613284)
- [Tetradecanoylphorbol Acetate co-treated with Ionomycin] results in increased expression of RPF2 mRNA (PMID 25613284)
- [Tetradecanoylphorbol Acetate co-treated with Ionomycin] results in decreased expression of RPL10 mRNA (PMID 25613284)
- [Tetradecanoylphorbol Acetate co-treated with Ionomycin] results in increased expression of RPL10A mRNA (PMID 25613284)
- [Tetradecanoylphorbol Acetate co-treated with Ionomycin] results in increased expression of RPL11 mRNA (PMID 25613284)
- [Tetradecanoylphorbol Acetate co-treated with Ionomycin] results in increased expression of RPL14 mRNA (PMID 25613284)
- [Tetradecanoylphorbol Acetate co-treated with Ionomycin] results in increased expression of RPL18 mRNA (PMID 25613284)
- [Tetradecanoylphorbol Acetate co-treated with Ionomycin] results in increased expression of RPL21 mRNA (PMID 25613284)
- [Tetradecanoylphorbol Acetate co-treated with Ionomycin] results in increased expression of RPL22 mRNA (PMID 25613284)
- [Tetradecanoylphorbol Acetate co-treated with Ionomycin] results in increased expression of RPL23 mRNA (PMID 25613284)
- [Tetradecanoylphorbol Acetate co-treated with Ionomycin] results in increased expression of RPL26L1 mRNA (PMID 25613284)
- [Tetradecanoylphorbol Acetate co-treated with Ionomycin] results in increased expression of RPL27 mRNA (PMID 25613284)
- [Tetradecanoylphorbol Acetate co-treated with Ionomycin] results in increased expression of RPL36AL mRNA (PMID 25613284)
- [Tetradecanoylphorbol Acetate co-treated with Ionomycin] results in increased expression of RPL37A mRNA (PMID 25613284)
- [Tetradecanoylphorbol Acetate co-treated with Ionomycin] results in increased expression of RPL39 mRNA (PMID 25613284)
- [Tetradecanoylphorbol Acetate co-treated with Ionomycin] results in increased expression of RPL8 mRNA (PMID 25613284)
- [Tetradecanoylphorbol Acetate co-treated with Ionomycin] results in decreased expression of RPN1 mRNA (PMID 25613284)
- [Tetradecanoylphorbol Acetate co-treated with Ionomycin] results in increased expression of RPP14 mRNA (PMID 25613284)
- [Tetradecanoylphorbol Acetate co-treated with Ionomycin] results in increased expression of RPP30 mRNA (PMID 25613284)
- [Tetradecanoylphorbol Acetate co-treated with Ionomycin] results in increased expression of RPP40 mRNA (PMID 25613284)
- [Tetradecanoylphorbol Acetate co-treated with Ionomycin] results in decreased expression of RPRD2 mRNA (PMID 25613284)
- [Tetradecanoylphorbol Acetate co-treated with Ionomycin] results in increased expression of RPS16 mRNA (PMID 25613284)
- [Tetradecanoylphorbol Acetate co-treated with Ionomycin] results in increased expression of RPS19BP1 mRNA (PMID 25613284)
- [Tetradecanoylphorbol Acetate co-treated with Ionomycin] results in increased expression of RPS24 mRNA (PMID 25613284)
- [Tetradecanoylphorbol Acetate co-treated with Ionomycin] results in increased expression of RPS25 mRNA (PMID 25613284)
- [Tetradecanoylphorbol Acetate co-treated with Ionomycin] results in increased expression of RPS27 mRNA (PMID 25613284)
- [Tetradecanoylphorbol Acetate co-treated with Ionomycin] results in increased expression of RPS3A mRNA (PMID 25613284)
- [Tetradecanoylphorbol Acetate co-treated with Ionomycin] results in increased expression of RPS4X mRNA (PMID 25613284)
- [Tetradecanoylphorbol Acetate co-treated with Ionomycin] results in decreased expression of RPS6KA1 mRNA (PMID 25613284)
- [Tetradecanoylphorbol Acetate co-treated with Ionomycin] affects the expression of RPS6KA3 mRNA (PMID 25613284)
- [Tetradecanoylphorbol Acetate co-treated with Ionomycin] results in increased expression of RPS6KA5 mRNA (PMID 25613284)
- [Tetradecanoylphorbol Acetate co-treated with Ionomycin] results in increased expression of RPS8 mRNA (PMID 25613284)
- [Tetradecanoylphorbol Acetate co-treated with Ionomycin] results in increased expression of RRAD mRNA (PMID 25613284)
- [Tetradecanoylphorbol Acetate co-treated with Ionomycin] affects the expression of RRAGC mRNA (PMID 25613284)
- [Tetradecanoylphorbol Acetate co-treated with Ionomycin] results in decreased expression of RRAGD mRNA (PMID 25613284)
- [Tetradecanoylphorbol Acetate co-treated with Ionomycin] results in increased expression of RRAS2 mRNA (PMID 25613284)
- [Tetradecanoylphorbol Acetate co-treated with Ionomycin] results in increased expression of RRM1 mRNA (PMID 25613284)
- [Tetradecanoylphorbol Acetate co-treated with Ionomycin] results in increased expression of RRM2 mRNA (PMID 25613284)
- [Tetradecanoylphorbol Acetate co-treated with Ionomycin] results in increased expression of RRM2B mRNA (PMID 25613284)
- [Tetradecanoylphorbol Acetate co-treated with Ionomycin] results in increased expression of RRN3 mRNA (PMID 25613284)
- [Tetradecanoylphorbol Acetate co-treated with Ionomycin] results in increased expression of RRP12 mRNA (PMID 25613284)
- [Tetradecanoylphorbol Acetate co-treated with Ionomycin] results in increased expression of RRP8 mRNA (PMID 25613284)
- [Tetradecanoylphorbol Acetate co-treated with Ionomycin] results in increased expression of RRP9 mRNA (PMID 25613284)
- [Tetradecanoylphorbol Acetate co-treated with Ionomycin] results in increased expression of RRS1 mRNA (PMID 25613284)
- [Tetradecanoylphorbol Acetate co-treated with Ionomycin] results in decreased expression of RSAD2 mRNA (PMID 25613284)
- [Tetradecanoylphorbol Acetate co-treated with Ionomycin] results in increased expression of RSL1D1 mRNA (PMID 25613284)
- [Tetradecanoylphorbol Acetate co-treated with Ionomycin] results in increased expression of RSL24D1 mRNA (PMID 25613284)
- [Tetradecanoylphorbol Acetate co-treated with Ionomycin] affects the expression of RSRC1 mRNA (PMID 25613284)
- [Tetradecanoylphorbol Acetate co-treated with Ionomycin] results in decreased expression of RSU1 mRNA (PMID 25613284)
- [Tetradecanoylphorbol Acetate co-treated with Ionomycin] results in increased expression of RTCA mRNA (PMID 25613284)
- [Tetradecanoylphorbol Acetate co-treated with Ionomycin] results in decreased expression of RTN3 mRNA (PMID 25613284)
- [Tetradecanoylphorbol Acetate co-treated with Ionomycin] results in increased expression of RTN4 mRNA (PMID 25613284)
- [Tetradecanoylphorbol Acetate co-treated with Ionomycin] affects the expression of RTN4IP1 mRNA (PMID 25613284)
- [Tetradecanoylphorbol Acetate co-treated with Ionomycin] affects the expression of RTTN mRNA (PMID 25613284)
- [Tetradecanoylphorbol Acetate co-treated with Ionomycin] results in decreased expression of RUBCN mRNA (PMID 25613284)
- [Tetradecanoylphorbol Acetate co-treated with Ionomycin] results in decreased expression of RUFY1 mRNA (PMID 25613284)
- [Tetradecanoylphorbol Acetate co-treated with Ionomycin] results in decreased expression of RUNDC1 mRNA (PMID 25613284)
- [Tetradecanoylphorbol Acetate co-treated with Ionomycin] results in decreased expression of RUNX2 mRNA (PMID 25613284)
- [Tetradecanoylphorbol Acetate co-treated with Ionomycin] affects the expression of RUSC2 mRNA (PMID 25613284)
- [Tetradecanoylphorbol Acetate co-treated with Ionomycin] results in increased expression of RUVBL1 mRNA (PMID 25613284)
- [Tetradecanoylphorbol Acetate co-treated with Ionomycin] results in increased expression of RUVBL2 mRNA (PMID 25613284)
- [Tetradecanoylphorbol Acetate co-treated with Ionomycin] results in increased expression of RWDD2A mRNA (PMID 25613284)
- [Tetradecanoylphorbol Acetate co-treated with Ionomycin] results in decreased expression of RWDD3 mRNA (PMID 25613284)
- [Tetradecanoylphorbol Acetate co-treated with Ionomycin] affects the expression of RYBP mRNA (PMID 25613284)
- [Tetradecanoylphorbol Acetate co-treated with Ionomycin] results in decreased expression of RYR1 mRNA (PMID 25613284)
- [Tetradecanoylphorbol Acetate co-treated with Ionomycin] results in decreased expression of S100A10 mRNA (PMID 25613284)
- [Tetradecanoylphorbol Acetate co-treated with Ionomycin] results in decreased expression of S100A11 mRNA (PMID 25613284)
- [Tetradecanoylphorbol Acetate co-treated with Ionomycin] results in decreased expression of S100A12 mRNA (PMID 25613284)
- [Tetradecanoylphorbol Acetate co-treated with Ionomycin] results in decreased expression of S100A3 mRNA (PMID 25613284)
- [Tetradecanoylphorbol Acetate co-treated with Ionomycin] results in decreased expression of S100A5 mRNA (PMID 25613284)
- [Tetradecanoylphorbol Acetate co-treated with Ionomycin] results in decreased expression of S100A6 mRNA (PMID 25613284)
- [Tetradecanoylphorbol Acetate co-treated with Ionomycin] results in decreased expression of S100A8 mRNA (PMID 25613284)
- [Tetradecanoylphorbol Acetate co-treated with Ionomycin] results in decreased expression of S100A9 mRNA (PMID 25613284)
- [Tetradecanoylphorbol Acetate co-treated with Ionomycin] results in decreased expression of S1PR2 mRNA (PMID 25613284)
- [Tetradecanoylphorbol Acetate co-treated with Ionomycin] results in increased expression of SAAL1 mRNA (PMID 25613284)
- [Tetradecanoylphorbol Acetate co-treated with Ionomycin] results in decreased expression of SAG mRNA (PMID 25613284)
- [Tetradecanoylphorbol Acetate co-treated with Ionomycin] results in decreased expression of SALL3 mRNA (PMID 25613284)
- [Tetradecanoylphorbol Acetate co-treated with Ionomycin] results in decreased expression of SAMD3 mRNA (PMID 25613284)
- [Tetradecanoylphorbol Acetate co-treated with Ionomycin] results in increased expression of SAMD4A mRNA (PMID 25613284)
- [Tetradecanoylphorbol Acetate co-treated with Ionomycin] results in decreased expression of SAMHD1 mRNA (PMID 25613284)
- [Tetradecanoylphorbol Acetate co-treated with Ionomycin] results in increased expression of SANBR mRNA (PMID 25613284)
- [Tetradecanoylphorbol Acetate co-treated with Ionomycin] results in decreased expression of SAP130 mRNA (PMID 25613284)
- [Tetradecanoylphorbol Acetate co-treated with Ionomycin] results in increased expression of SAP18 mRNA (PMID 25613284)
- [Tetradecanoylphorbol Acetate co-treated with Ionomycin] affects the expression of SAP30 mRNA (PMID 25613284)
- [Tetradecanoylphorbol Acetate co-treated with Ionomycin] results in increased expression of SAP30BP mRNA (PMID 25613284)
- [Tetradecanoylphorbol Acetate co-treated with Ionomycin] results in increased expression of SAR1A mRNA (PMID 25613284)
- [Tetradecanoylphorbol Acetate co-treated with Ionomycin] results in increased expression of SARNP mRNA (PMID 25613284)
- [Tetradecanoylphorbol Acetate co-treated with Ionomycin] results in decreased expression of SARS2 mRNA (PMID 25613284)
- [Tetradecanoylphorbol Acetate co-treated with Ionomycin] results in increased expression of SART3 mRNA (PMID 25613284)
- [Tetradecanoylphorbol Acetate co-treated with Ionomycin] results in decreased expression of SASH1 mRNA (PMID 25613284)
- [Tetradecanoylphorbol Acetate co-treated with Ionomycin] results in decreased expression of SAT1 mRNA (PMID 25613284)
- [Tetradecanoylphorbol Acetate co-treated with Ionomycin] results in decreased expression of SAT2 mRNA (PMID 25613284)
- [Tetradecanoylphorbol Acetate co-treated with Ionomycin] affects the expression of SATB1 mRNA (PMID 25613284)
- [Tetradecanoylphorbol Acetate co-treated with Ionomycin] results in increased expression of SBDS mRNA (PMID 25613284)
- [Tetradecanoylphorbol Acetate co-treated with Ionomycin] results in increased expression of SCAF4 mRNA (PMID 25613284)
- [Tetradecanoylphorbol Acetate co-treated with Ionomycin] results in decreased expression of SCAF8 mRNA (PMID 25613284)
- [Tetradecanoylphorbol Acetate co-treated with Ionomycin] results in decreased expression of SCAMP2 mRNA (PMID 25613284)
- [Tetradecanoylphorbol Acetate co-treated with Ionomycin] results in decreased expression of SCARB2 mRNA (PMID 25613284)
- [Tetradecanoylphorbol Acetate co-treated with Ionomycin] results in decreased expression of SCARF1 mRNA (PMID 25613284)
- [Tetradecanoylphorbol Acetate co-treated with Ionomycin] results in decreased expression of SCCPDH mRNA (PMID 25613284)
- [Tetradecanoylphorbol Acetate co-treated with Ionomycin] results in decreased expression of SCFD1 mRNA (PMID 25613284)
- [Tetradecanoylphorbol Acetate co-treated with Ionomycin] results in increased expression of SCG3 mRNA (PMID 25613284)
- [Tetradecanoylphorbol Acetate co-treated with Ionomycin] results in increased expression of SCLY mRNA (PMID 25613284)
- [Tetradecanoylphorbol Acetate co-treated with Ionomycin] results in increased expression of SCML1 mRNA (PMID 25613284)
- [Tetradecanoylphorbol Acetate co-treated with Ionomycin] results in decreased expression of SCN1B mRNA (PMID 25613284)
- [Tetradecanoylphorbol Acetate co-treated with Ionomycin] results in decreased expression of SCP2 mRNA (PMID 25613284)
- [Tetradecanoylphorbol Acetate co-treated with Ionomycin] results in decreased expression of SCPEP1 mRNA (PMID 25613284)
- [Tetradecanoylphorbol Acetate co-treated with Ionomycin] results in increased expression of SCUBE1 mRNA (PMID 25613284)
- [Tetradecanoylphorbol Acetate co-treated with Ionomycin] results in decreased expression of SCUBE2 mRNA (PMID 25613284)
- [Tetradecanoylphorbol Acetate co-treated with Ionomycin] results in decreased expression of SDC1 mRNA (PMID 25613284)
- [Tetradecanoylphorbol Acetate co-treated with Ionomycin] results in decreased expression of SDCCAG8 mRNA (PMID 25613284)
- [Tetradecanoylphorbol Acetate co-treated with Ionomycin] affects the expression of SDF2 mRNA (PMID 25613284)
- [Tetradecanoylphorbol Acetate co-treated with Ionomycin] results in increased expression of SDHAF3 mRNA (PMID 25613284)
- [Tetradecanoylphorbol Acetate co-treated with Ionomycin] results in decreased expression of SDSL mRNA (PMID 25613284)
- [Tetradecanoylphorbol Acetate co-treated with Ionomycin] results in decreased expression of SEC24C mRNA (PMID 25613284)
- [Tetradecanoylphorbol Acetate co-treated with Ionomycin] results in increased expression of SEC61G mRNA (PMID 25613284)
- [Tetradecanoylphorbol Acetate co-treated with Ionomycin] results in increased expression of SELENOI mRNA (PMID 25613284)
- [Tetradecanoylphorbol Acetate co-treated with Ionomycin] results in increased expression of SELENOK mRNA (PMID 25613284)
- [Tetradecanoylphorbol Acetate co-treated with Ionomycin] results in decreased expression of SELENOS mRNA (PMID 25613284)
- [Tetradecanoylphorbol Acetate co-treated with Ionomycin] results in decreased expression of SELL mRNA (PMID 25613284)
- [Tetradecanoylphorbol Acetate co-treated with Ionomycin] results in decreased expression of SEMA3C mRNA (PMID 25613284)
- [Tetradecanoylphorbol Acetate co-treated with Ionomycin] results in decreased expression of SEMA4A mRNA (PMID 25613284)
- [Tetradecanoylphorbol Acetate co-treated with Ionomycin] results in decreased expression of SEMA4B mRNA (PMID 25613284)
- [Tetradecanoylphorbol Acetate co-treated with Ionomycin] results in decreased expression of SEMA4C mRNA (PMID 25613284)
- [Tetradecanoylphorbol Acetate co-treated with Ionomycin] results in decreased expression of SEMA4F mRNA (PMID 25613284)
- [Tetradecanoylphorbol Acetate co-treated with Ionomycin] results in increased expression of SENP2 mRNA (PMID 25613284)
- [Tetradecanoylphorbol Acetate co-treated with Ionomycin] results in increased expression of SENP3 mRNA (PMID 25613284)
- [Tetradecanoylphorbol Acetate co-treated with Ionomycin] results in decreased expression of SENP7 mRNA (PMID 25613284)
- [Tetradecanoylphorbol Acetate co-treated with Ionomycin] results in increased expression of SEPHS1 mRNA (PMID 25613284)
- [Tetradecanoylphorbol Acetate co-treated with Ionomycin] results in decreased expression of SERAC1 mRNA (PMID 25613284)
- [Tetradecanoylphorbol Acetate co-treated with Ionomycin] results in increased expression of SERBP1 mRNA (PMID 25613284)
- [Tetradecanoylphorbol Acetate co-treated with Ionomycin] results in decreased expression of SERINC1 mRNA (PMID 25613284)
- [Tetradecanoylphorbol Acetate co-treated with Ionomycin] results in decreased expression of SERINC3 mRNA (PMID 25613284)
- [Tetradecanoylphorbol Acetate co-treated with Ionomycin] affects the expression of SERINC5 mRNA (PMID 25613284)
- [Tetradecanoylphorbol Acetate co-treated with Ionomycin] results in increased expression of SERPINA9 mRNA (PMID 25613284)
- [Tetradecanoylphorbol Acetate co-treated with Ionomycin] results in decreased expression of SERPINB1 mRNA (PMID 25613284)
- [Tetradecanoylphorbol Acetate co-treated with Ionomycin] results in decreased expression of SERPINB10 mRNA (PMID 25613284)
- [Tetradecanoylphorbol Acetate co-treated with Ionomycin] results in decreased expression of SERPINB2 mRNA (PMID 25613284)
- [Tetradecanoylphorbol Acetate co-treated with Ionomycin] affects the expression of SERPINB6 mRNA (PMID 25613284)
- [Tetradecanoylphorbol Acetate co-treated with Ionomycin] results in decreased expression of SERPINB8 mRNA (PMID 25613284)
- [Tetradecanoylphorbol Acetate co-treated with Ionomycin] results in decreased expression of SERPINB9 mRNA (PMID 25613284)
- [Tetradecanoylphorbol Acetate co-treated with Ionomycin] results in decreased expression of SERPINE1 mRNA (PMID 25613284)
- [Tetradecanoylphorbol Acetate co-treated with Ionomycin] results in increased expression of SERPINE2 mRNA (PMID 25613284)
- [Tetradecanoylphorbol Acetate co-treated with Ionomycin] results in decreased expression of SERPINF2 mRNA (PMID 25613284)
- [Tetradecanoylphorbol Acetate co-treated with Ionomycin] results in increased expression of SERPING1 mRNA (PMID 25613284)
- [Tetradecanoylphorbol Acetate co-treated with Ionomycin] results in increased expression of SERTAD2 mRNA (PMID 25613284)
- [Tetradecanoylphorbol Acetate co-treated with Ionomycin] results in decreased expression of SERTAD3 mRNA (PMID 25613284)
- [Tetradecanoylphorbol Acetate co-treated with Ionomycin] results in decreased expression of SESN1 mRNA (PMID 25613284)
- [Tetradecanoylphorbol Acetate co-treated with Ionomycin] results in increased expression of SESN2 mRNA (PMID 25613284)
- [Tetradecanoylphorbol Acetate co-treated with Ionomycin] results in decreased expression of SESN3 mRNA (PMID 25613284)
- [Tetradecanoylphorbol Acetate co-treated with Ionomycin] results in increased expression of SET mRNA (PMID 25613284)
- [Tetradecanoylphorbol Acetate co-treated with Ionomycin] results in decreased expression of SETBP1 mRNA (PMID 25613284)
- [Tetradecanoylphorbol Acetate co-treated with Ionomycin] results in decreased expression of SETD1B mRNA (PMID 25613284)
- [Tetradecanoylphorbol Acetate co-treated with Ionomycin] results in decreased expression of SETD4 mRNA (PMID 25613284)
- [Tetradecanoylphorbol Acetate co-treated with Ionomycin] results in decreased expression of SETD5 mRNA (PMID 25613284)
- [Tetradecanoylphorbol Acetate co-treated with Ionomycin] results in increased expression of SETD6 mRNA (PMID 25613284)
- [Tetradecanoylphorbol Acetate co-treated with Ionomycin] results in decreased expression of SEZ6L mRNA (PMID 25613284)
- [Tetradecanoylphorbol Acetate co-treated with Ionomycin] results in increased expression of SF3B3 mRNA (PMID 25613284)
- [Tetradecanoylphorbol Acetate co-treated with Ionomycin] results in increased expression of SF3B5 mRNA (PMID 25613284)
- [Tetradecanoylphorbol Acetate co-treated with Ionomycin] affects the expression of SFI1 mRNA (PMID 25613284)
- [Tetradecanoylphorbol Acetate co-treated with Ionomycin] results in increased expression of SFMBT1 mRNA (PMID 25613284)
- [Tetradecanoylphorbol Acetate co-treated with Ionomycin] results in increased expression of SFPQ mRNA (PMID 25613284)
- [Tetradecanoylphorbol Acetate co-treated with Ionomycin] results in increased expression of SFR1 mRNA (PMID 25613284)
- [Tetradecanoylphorbol Acetate co-treated with Ionomycin] results in decreased expression of SFTPD mRNA (PMID 25613284)
- [Tetradecanoylphorbol Acetate co-treated with Ionomycin] results in increased expression of SFXN1 mRNA (PMID 25613284)
- [Tetradecanoylphorbol Acetate co-treated with Ionomycin] results in decreased expression of SFXN3 mRNA (PMID 25613284)
- [Tetradecanoylphorbol Acetate co-treated with Ionomycin] results in increased expression of SGK1 mRNA (PMID 25613284)
- [Tetradecanoylphorbol Acetate co-treated with Ionomycin] results in increased expression of SGK2 mRNA (PMID 25613284)
- [Tetradecanoylphorbol Acetate co-treated with Ionomycin] results in decreased expression of SGMS1 mRNA (PMID 25613284)
- [Tetradecanoylphorbol Acetate co-treated with Ionomycin] affects the expression of SGMS2 mRNA (PMID 25613284)
- [Tetradecanoylphorbol Acetate co-treated with Ionomycin] results in increased expression of SGO1 mRNA (PMID 25613284)
- [Tetradecanoylphorbol Acetate co-treated with Ionomycin] affects the expression of SGO2 mRNA (PMID 25613284)
- [Tetradecanoylphorbol Acetate co-treated with Ionomycin] results in decreased expression of SGPL1 mRNA (PMID 25613284)
- [Tetradecanoylphorbol Acetate co-treated with Ionomycin] results in decreased expression of SGTB mRNA (PMID 25613284)
- [Tetradecanoylphorbol Acetate co-treated with Ionomycin] results in decreased expression of SH2B2 mRNA (PMID 25613284)
- [Tetradecanoylphorbol Acetate co-treated with Ionomycin] affects the expression of SH2B3 mRNA (PMID 25613284)
- [Tetradecanoylphorbol Acetate co-treated with Ionomycin] results in decreased expression of SH2D1A mRNA (PMID 25613284)
- [Tetradecanoylphorbol Acetate co-treated with Ionomycin] results in increased expression of SH2D1B mRNA (PMID 25613284)
- [Tetradecanoylphorbol Acetate co-treated with Ionomycin] results in increased expression of SH2D2A mRNA (PMID 25613284)
- [Tetradecanoylphorbol Acetate co-treated with Ionomycin] results in decreased expression of SH2D5 mRNA (PMID 25613284)
- [Tetradecanoylphorbol Acetate co-treated with Ionomycin] results in decreased expression of SH3BGRL mRNA (PMID 25613284)
- [Tetradecanoylphorbol Acetate co-treated with Ionomycin] results in decreased expression of SH3BGRL2 mRNA (PMID 25613284)
- [Tetradecanoylphorbol Acetate co-treated with Ionomycin] results in decreased expression of SH3BGRL3 mRNA (PMID 25613284)
- [Tetradecanoylphorbol Acetate co-treated with Ionomycin] results in decreased expression of SH3BP5 mRNA (PMID 25613284)
- [Tetradecanoylphorbol Acetate co-treated with Ionomycin] results in decreased expression of SH3D19 mRNA (PMID 25613284)
- [Tetradecanoylphorbol Acetate co-treated with Ionomycin] results in increased expression of SH3KBP1 mRNA (PMID 25613284)
- [Tetradecanoylphorbol Acetate co-treated with Ionomycin] results in decreased expression of SH3PXD2B mRNA (PMID 25613284)
